MNXR204449: reaction in the MetaNetX namespace

Reaction: CMP (MNXM1103302) + cardiolipin (MNXM1563931) = CDP-diacylglycerol(2-) (MNXM1563927) + Phosphatidylglycerol (MNXM1564065) + H(+) (MNXM1)
Mass and charge balanced.

The same reaction in each source database:
- VMH CLS_hs: CDP-diacylglycerol(2-) + Phosphatidylglycerol => h + CMP + cardiolipin
- VMH HMR_0586: CDP-diacylglycerol(2-) + Phosphatidylglycerol => h + CMP + cardiolipin
